an alpha-D-mannosylinositol-1-phospho-N-(2-hydroxyacyl)-4R-hydroxysphingoid base (cpd39250) in ModelSEED biochemistry

formula C18H31NO18PR2, charge -1; SMILES *C(O)C(=O)N[C@@H](COP(=O)([O-])O[C@@H]1[C@H](O)[C@H](O)[C@@H](O)[C@H](O)[C@H]1O[C@H]1O[C@H](CO)[C@@H](O)[C@H](O)[C@@H]1O)[C@H](O)[C@@H](*)O

Synonyms: N-(2-hydroxyacyl)-4R-hydroxysphingoid base 1-phospho-[(D-mannopyranosyl-alpha-1->6)-1D-myo-inositol](1-)

ChEBI 167046

Formed in:
- GDP-mannose + an inositol-1-phospho-N-(2-hydroxyacyl)-4R-hydroxysphingoid base <=> GDP + H+ + an alpha-D-mannosylinositol-1-phospho-N-(2-hydroxyacyl)-4R-hydroxysphingoid base (rxn56067)
Consumed in:
- H+ + L-1-phosphatidyl-inositols + an alpha-D-mannosylinositol-1-phospho-N-(2-hydroxyacyl)-4R-hydroxysphingoid base <=> an inositol-1-phospho-D-mannosyl-alpha-1->6-inositol-1-phospho-N-(2-hydroxyacyl)-4R-hydroxysphingoid base + a 1,2-diacyl-sn-glycerol (rxn56066)